3-(pyridin-3-ylsulfonyl)-5-(trifluoromethyl)-2H-chromen-2-one
organism not stated, Comparative Toxicogenomics Database, MeSH C000623021

3-(pyridin-3-ylsulfonyl)-5-(trifluoromethyl)-2H-chromen-2-one analog results in decreased activity of protein:
- CNR2 (PMID 28790194)

3-(pyridin-3-ylsulfonyl)-5-(trifluoromethyl)-2H-chromen-2-one results in decreased activity of protein:
- CNR2 (PMID 28790194)
